Poxvirus-OPG029 inhibition of host TBK1 adaptor TANK (Human-Poxvirus)
Organism: Homo sapiens, Vaccinia virus WR
Type: Gene Ontology causal activity model

Activities in causal order:
1. protein sequestering activity, enabled by OPG029 [direct assay: PMID 21931555]
   input: TANK [PMID 21931555]
   occurs in: host cell cytoplasm [PMID 21931631]
   part of: symbiont-mediated suppression of host type I interferon-mediated signaling pathway [PMID 21931555]
   directly negatively regulates (-) step 2 (TANK molecular adaptor activity) [direct assay: PMID 21931555]
2. molecular adaptor activity, enabled by TANK [direct assay: PMID 21931631]
   input: TBK1 [PMID 21931631]
   occurs in: cytoplasm [PMID 21931631]
   part of: positive regulation of type I interferon production [PMID 21931631]
   directly positively regulates (+) step 3 (TBK1 protein serine/threonine kinase activity) [direct assay: PMID 21931631]
3. protein serine/threonine kinase activity, enabled by TBK1 [direct assay: PMID 14703513]
   input: IRF3 [PMID 14703513]
   occurs in: cytoplasm [PMID 14703513]
   part of: positive regulation of type I interferon production [PMID 14703513]
   directly positively regulates (+) step 4 (IRF3 DNA-binding transcription factor activity) [direct assay: PMID 14703513]
4. DNA-binding transcription factor activity, enabled by IRF3 [direct assay: PMID 8524823]
   input: IFNB1 [PMID 9446577]
   occurs in: nucleus [PMID 25636800]
   part of: positive regulation of type I interferon production [PMID 18636090]

Gene products: IFNB1, IRF3, OPG029, TANK, TBK1